MNXR171704: reaction in the MetaNetX namespace

Reaction: keto-L-fructose = L-allulose
Mass and charge balanced.
Compounds:
- keto-L-fructose (MNXM1364331; chebi:37724), C6H12O6, charge 0, SMILES O=C(CO)[C@H](O)[C@@H](O)[C@@H](O)CO
- L-allulose (MNXM747819; chebi:145026), C6H12O6, charge 0, SMILES O=C(CO)[C@@H](O)[C@@H](O)[C@@H](O)CO

The same reaction in each source database:
- Rhea 61784: L-allulose = keto-L-fructose
